Biomass and maintenance functions in Acinetobacter baumannii AYE
Subsystem of iCN718, a genome-scale metabolic model of Acinetobacter baumannii AYE. It holds 2 reactions.

1. ATP maintenance requirement (ATPM), EC 3.6.1.5, 3.6.3.34, 3.6.3.20, 3.6.3.53, 3.6.3.8, 3.6.3.32, 3.6.4.12, 3.6.3.48, 3.6.3.40, 3.6.3.9, 3.6.3.23, 3.6.3.22, 3.6.3.54, 3.6.3.1, 3.6.1.8, 3.6.3.29, 3.6.3.17, 3.6.3.50, 3.6.3.39, 3.6.3.19, 3.6.3.4, 3.6.3.35, 3.6.3.16, 3.6.4.4, 3.6.3.37, 3.6.4.8, 3.6.3.31, 3.6.3.6, 3.6.4.5, 3.6.3.52, 3.6.3.2, 3.6.3.14, 3.6.3.51, 3.6.3.25, 3.6.3.38, 3.6.3.33, 3.6.3.43, 3.6.4.10, 3.6.4.13, 3.6.3.3, 3.6.3.10, 3.6.3.24, 3.6.3.44, 3.6.3.15, 3.6.3.5, 3.6.1.3, 3.6.1.15, 3.6.4.2, 3.6.4.3, 3.6.3.42, 3.6.3.11, 3.6.3.28, 3.6.3.30, 3.6.4.1, 3.6.4.11, 3.6.3.47, 3.6.4.6, 3.6.3.36, 3.6.3.21, 3.6.3.12, 3.6.3.18, 3.6.3.26, 3.6.3.27, 3.6.3.7, 3.6.4.9, 3.6.4.7, 3.6.3.46, 3.6.3.41, 3.6.3.49
   ATP C10H12N5O13P3 + H2O => ADP C10H12N5O10P2 + H+ + Phosphate  (cytosol)

2. BIOMASS__3
   46 ATP C10H12N5O13P3 + 0.03 Cav c + 0.02 Lipids c + 0.005 Lps c + 0.027 Peptido + 0.04 Phospholipid c + 0.6 protein + 0.19 RNA c => 46 ADP C10H12N5O10P2 + Biomass: total + 46 Phosphate  (cytosol)